Glycan: Di[3-deoxy-D-manno-octulosonyl]-lipid IV(A)
KEGG glycan G11160
Also called: Kdo2-lipid IV(A); (GlcN)2 (Kdo)2 (P)2 (acyl)4

## Properties
- Composition: (GlcN)2 (Kdo)2 (P)2 (acyl)4

## Comment
- Same as: C06025

## References
- Karbarz MJ et al. Expression cloning and biochemical characterization of a Rhizobium leguminosarum lipid A 1-phosphatase. J Biol Chem 278:39269-79 (2003) PMID:12869541
